Organisms with evidence: Arabidopsis thaliana, Arabidopsis thaliana
Source: PlantCyc 17.0

Reactions in order:
1. citrate + coenzyme A + ATP => oxaloacetate + acetyl-CoA + phosphate + ADP (EC 2.3.3.8)
   enzyme: ATP-citrate lyase [Arabidopsis thaliana], gene not recorded; evidence: PMID 12376641. Note: ATP-citrate lyase (ACL) catalyzes the ATP- and CoA-dependent cleavage of citrate to form acetyl-CoA and oxaloacetate. In the plant cell cytosol, acetyl-CoA generated in this reaction acts as precursor for the biosynthesis of very long chain fatty acids and many secondary metabolites including flavonoids and terpenoids. In vertebrates, acetyl-CoA generated from citrate feeds into de novo fatty acid biosynthesis and cholesterol biosynthesis. In Arabidopsis, ACL is a heterooctomer of two subunits, ACLA and ACLB. The ACLA subunit is encoded by three genes, and the ACLB subunit is encoded by two genes. The enzyme activity of Arabidopsis ACL was confirmed by heterologous expressing of ACLA-1 and ACLB-2 in yeast where the activity was detected only in the strain co-expressing the two subunits, not in strains expressing the subunits individually.

This is the pathway acetyl-CoA biosynthesis from citrate

Identifier: PWY-5172
Pathway class: Acetyl-CoA Biosynthesis
Part of: superpathway of acetyl-CoA biosynthesis
Expected taxonomic range: Magnoliopsida
References: PMID 12631264, 11171137, 12376641

Summary:
Acetyl-CoA is a central metabolite that plays important roles in many aspects of metabolism. In plants, like in animals, mitochondrial acetyl-CoA feeds into the TCA cycle for the generation of energy and reducing power. In the plastid, acetyl-CoA serves as a substrate for de novo fatty acid biosynthesis. In the plant cell cytosol, acetyl-CoA, its derivative malonyl-CoA to be precise, is a precursor for the synthesis of very long chain fatty acids and many secondary metabolites including flavonoids and terpenoids. The distinct pools of acetyl-CoA are generated via different biosynthetic routes in plants. The mitochondrial and plastid acetyl-CoA pools are derived from pyruvate by pyruvate dehydrogenase complex (see pathway pyruvate decarboxylation to acetyl CoA I), whereas, the cytosolic pool is derived from citrate and ATP, catalyzed by ATP-citrate lyase. Besides plants, the pathway for acetyl-CoA biosynthesis from cirate, illustrated here, also occurs in vertebrates. In vertebrates, de novo fatty acid biosynthesis and cholesterol genesis are cytosolic processes. The acetyl-CoA synthesized from citrate in the cytosol feeds into these processes.
